ophiobolin A
Homo sapiens, Comparative Toxicogenomics Database, MeSH C040764

Interactions in context:
- ophiobolin A inhibits the reaction [ABCB1 protein results in increased uptake of Digoxin] (PMID 16904803)
